CNOT2: pathway-derived functional interactions
Reactome functional interaction network. Organism: Homo sapiens.

CNOT2 acts on [catalysis, same complex, shared input] EIF4A1, EIF4A2, EIF4A3, EIF4B, EIF4E, EIF4G1, PABPC1, PAIP1.
CNOT2 is functionally linked, without direction, to [same complex, shared input] BTG2, BTG4, PABPN1L, ZFP36L2.
CNOT2 is functionally linked, without direction, to [same complex] CNOT1, CNOT10, CNOT11, CNOT3, CNOT4, CNOT6, CNOT6L, CNOT7, CNOT8, CNOT9, TNKS1BP1.